# GCN4 regulon (part 2 of 13)

Organism: Saccharomyces cerevisiae S288c
Source: YEASTRACT+
Targets: 6617 genes: 1210 with DNA binding evidence, 6584 with expression evidence, 1177 with both
Sign: positive means that the factor raises the gene's expression

YMR1, IBA57, TTI2, MET5, RPS4A, YJR146W, HMS2, TRP3, MTR2, PIR1, OAC1, FBA1, ASK1, SFK1, AIM26, UGP1, MAE1, URA6, SKA1, ECM9, GLG1, BET3, MET1, PCK1, YCT1,
COF1, LDB18, YBT1, ISA1, AAT2, NFG1, FRE8, RPS0B, MNL2, UPS1, SSP120, COQ11, GSP1, YLR294C, TMA10, NUP2, TAL1, ILV5, ATG33, LEU3, ATR1, YML089C, UFO1, STB4, ARA2,
ARG80, ARG7, RIM9, SNO1, SNZ1, ILV2, ADE17, GID8, GAT2, YMR194C-A, ICY1, TOM40, BCH1, HOR7, YME2, SKP2, LYP1, NAR1, LAP3, PDR16, POP1, ADE12, RHO5, YNL179C, MPF1,
ESBP6, NAF1, DMA2, YNL115C, RPC19, LEU4, MET4, RAS2, HHT2, HHF2, ASI3, LYS9, BIO5, BIO3, BSC5, ARG8, RPS19A, MCH4, MSB4, MDY2, ZEO1, ADH1, MET22, MAM3, GPD2,
ARG1, GAL11, YAP7, HSP10, LEU9, ADE2, ORT1, MRM1, HIS3, WTM1, YOR302W, CPA1, MCH5, YOR314W-A, SFG1, FAA1, HSH49, PRO2, TEA1, SAM3, SAM4, KAR9, YPL264C, YAH1, ATG41,
HSP82, YAR1, YPL238C, YPL229W, PCL8, ETL1, RPL7B, ISU1, CAR1, SSU1, PDR12, LGE1, LEE1, SRL4, SKS1, RMI1, SUT2, GLN1, VMA13, YMC1, YPR063C, YPR064W, RPC40, DBF20, ASN1,
NCE102, TDA6, MRP2, MET16, NUT2, ILS1, COR1, ECM13, PDX3, QDR3, ZTA1, FMP23, TIP1, BAP2, ARG3, PRY3, NET1, TDH1, LYS20, YDR524C-B, YER053C-A, YER078W-A, YER175W-A, YGL007C-A, YHR022C-A,
LYS21, CMC4, SPO24, AAP1, YGR161W-C, YOR034C-A, YPR159C-A, PLS1, MIN7, YJL077W-A, MIN9, YDR524C-A, YEL008C-A, YER023C-A, YER087C-A, YFL015W-A, YHL002C-A, YHR063W-A, YHR070C-A, YJL020W-A, YLL047W, YNL097W-A, YOL085W-A, YOR161W-A, YPL250W-A

ChIP-seq (direct evidence; PMID 41086207). Condition: SC medium + 1microg/ml sulfometuron methyl (SM) to induce amino acid starvation. Genes bound (117):
YMC2, LYS2, ADH5, RTC2, HIS7, ARO4, MTC4, RIB5, HIS4, ILV6, THR4, GGC1, UGA3, IDP1, RTK1, LYS14, ARO1, HSP78, YDR341C, TRP4, PHO8, CAN1, GLN3, HOM3, HIS1,
PET117, ICL1, ARG56, ALD5, TRP2, TMT1, CAF16, LPD1, IRC7, ARO8, STR3, ATG1, ARO2, MET13, TOS8, AGA2, TRP5, LEU1, VHT1, CTT1, FOL2, RIM101, ARG4, YHI9, PCL5,
CIA2, MPC2, BAT1, NIT1, HIS5, VHR1, LYS1, ACO2, ILV3, BNA1, CPA2, STR2, SRY1, TRP3, YKL033W-A, SKA1, GLG1, HSU1, ISA1, AAT2, YLR152C, UPS1, BOP2, TMA10, ATG33,
ATR1, WAR1, STB4, ARG7, SNZ1, GID8, ICY1, URA10, DSS1, SKP2, ADE12, NPR1, ESBP6, LEU4, NCE103, BSC5, ARG8, MCH4, MET22, ARG1, IRC23, LEU9, ORT1, HIS3, ODC2,
TEA1, SAM4, YPL264C, ATG41, ISU1, SRL4, YMC1, ASN1, MET16, ATG13, SFT2, PDX3, QDR3, FMP23, BAP2, ARG3, ARG2

Northern blot - wt vs TF mutant (indirect evidence; Pascual-Ahuir 2001, PMID 11113177). Strain S288c. Condition: Osmotic stress. Genes positively regulated (1):
ATR1

lacZ - wt vs TF mutant (indirect evidence; Pascual-Ahuir 2001, PMID 11113177). Strain S288c. Condition: Osmotic stress. Genes positively regulated (1):
HAL1

Northern blot - wt vs TF mutant (indirect evidence; Valenzuela 2001, PMID 11244074). Strain S288c. Condition: Rapamycin treatment. Genes positively regulated (2):
DAL1, DAL5

lacZ - wt vs TF mutant (indirect evidence; Turner 2002, PMID 12024015). Strain S288c. Condition: cells grown in rich medium (ariginine-repressing conditions). Genes positively regulated (1):
ARG1

lacZ - wt vs TF mutant (indirect evidence; Riego 2002, PMID 12054566). Strain S288c. Condition: MM (2% ethanol) medium. Genes positively regulated (1):
GDH1

Northern blot - wt vs TF mutant (indirect evidence; Guaragnella 2003, PMID 12966084). Strain S288c. Condition: mid-log phase on YNBRcas medium. Genes positively regulated (1):
ATO3

lacZ - wt vs TF mutant (indirect evidence; Li 1992, PMID 1350780). Strain S288c. Condition: 3-aminotriazole. Genes positively regulated (1):
HIS4

Northern blot - wt vs TF mutant (indirect evidence; Li 1992, PMID 1350780). Strain S288c. Condition: YNB medium; mid-log phase. Genes positively regulated (1):
PRO1

Northern blot - wt vs TF mutant (indirect evidence; Lanker 1992, PMID 1505029). Strain T80. Condition: Minimal medium + excess lys/arg. Genes positively regulated (1):
KRS1

Proteomics - wt vs TF mutant (indirect evidence; Yin 2004, PMID 15274137). Strain S288c. Condition: SC-HIS medium + 3-aminotriazole. Genes negatively regulated (13):
TPI1, TDH3, ENO2, NRE1, FBA1, RAM2, RPC37, PDC1, CFF1, ASC1, DSK2, ADH1, SPE3

Northern blot - wt vs TF mutant (indirect evidence; Yoon 2004, PMID 15289616). Strain S288c. Condition: cells grown in synthetic medium without arginine, treated with sulfometuron methyl (induction of Gcn4 synthesis by isoleucine-valine starvation). Genes positively regulated (1):
ARG1

lacZ - wt vs TF mutant (indirect evidence; Velasco 2004, PMID 15590823). Strain S288c. Condition: Cells of the were grown on minimal medium with urea as the sole nitrogen source. At time zero of the experiment, the indicated amino acids were added at a 2 mM final concentration. After 2 h, cells were collected and beta-galactosidase activity was assayed. Genes negatively regulated (1):
AQR1

Microarray analysis - wt vs TF mutant (indirect evidence; Kleinschmidt 2005, PMID 15843968). Strain S288c. Condition: 3-aminotriazole. Genes negatively regulated (1):
PWP2

Northern blot - wt vs TF mutant (indirect evidence; Kleinschmidt 2005, PMID 15843968). Strain S288c. Condition: 3-aminotriazole. Genes positively regulated (4):
PSA1, CIS3, CWP2, CTS1

Northern blot - wt vs TF mutant (indirect evidence; Kleinschmidt 2005, PMID 15843968). Strain S288c. Condition: 3-aminotriazole. Genes negatively regulated (1):
ZUO1

Northern blot - wt vs TF mutant (indirect evidence; Subramanian 2005, PMID 15948949). Strain S288c. Condition: Minimal B medium upon glycine removal. Genes negatively regulated (5):
MET6, URA1, ADE2, GCV3, ADE1

Northern blot - wt vs TF mutant (indirect evidence; Subramanian 2005, PMID 15948949). Strain S288c. Condition: Minimal B medium upon glycine removal. Genes positively regulated (2):
MET3, YLR122C

Microarray analysis - wt vs TF mutant (indirect evidence; Conesa 2005, PMID 16166643). Strain YNN282. Condition: Constitutive derepression conditions;. Genes positively regulated (19):
HIS4, ARO3, HOM2, ARG56, TMT1, ARG4, BAT1, HIS5, CPA2, SRY1, ARG7, CTF13, SNO1, SNZ1, MTG1, LEU4, ARG8, ARG1, ARG3

Northern blot - wt vs TF mutant (indirect evidence; Kim 2005, PMID 16314536). Strain S288c. Condition: exposure to sulfometuron methyl. Genes positively regulated (2):
HIS4, TRP3

Northern blot - wt vs TF mutant (indirect evidence; Todeschini 2006, PMID 16352596). Strain S288c. Condition: SD medium. Genes positively regulated (1):
MET22

Western blot - wt vs TF mutant (indirect evidence; Belova 1992, PMID 1639254). Strain unknown. Genes positively regulated (2):
PHO5, PHO11

Northern blot - wt vs TF mutant (indirect evidence; Ishida 2006, PMID 16553884). Strain S288c. Condition: 3-aminotriazole. Genes positively regulated (2):
GLT1, UGA3

Northern blot - wt vs TF mutant (indirect evidence; Mösch 1990, PMID 1697266). Strain S288c. Condition: Minimal medium; mid-log phase. Genes positively regulated (1):
TRP4

Northern blot - wt vs TF mutant (indirect evidence; Vargas 2007, PMID 17189489). Strain S288c. Condition: leucine limitation. Genes positively regulated (1):
QDR2

Northern blot - wt vs TF mutant (indirect evidence; Mountain 1991, PMID 1789001). Strain S288C. Condition: Minimal medium + methionine. Genes positively regulated (3):
HIS4, HOM2, MET6

Western blot - wt vs TF mutant (indirect evidence; Ghavidel 2007, PMID 18045534). Strain S288c. Condition: log-phase cells grown in YPD exposed to 0.04% methyl methanesulfonate (MMS) for 30 min after synchronization with alpha-factor. Genes negatively regulated (1):
CLN2

Enzyme activity - wt vs TF mutant (indirect evidence; Dumlao 2008, PMID 18092814). Strain S288c. Condition: amino acid starvation (leucine limitation). Genes positively regulated (1):
TMT1

lacZ - wt vs TF mutant (indirect evidence; Nishizawa 2008, PMID 18408055). Strain S288c. Condition: high Pi (SD medium supplemented with 2 mM sodium Pi for 30h). Genes positively regulated (1):
SNZ1

Microarray analysis - wt vs TF mutant (indirect evidence; Mascarenhas 2008, PMID 18417611). Strain S288c. Condition: minimalSDmedia+3-aminotriazole. Genes positively regulated (27):
SDH8, NRP1, STR3, MET13, YGR079W, BUB1, YSC84, PKP1, YKE4, YPS6, ALB1, RRN7, ANB1, JJJ3, MET14, ECM4, AIM33, RRN11, PLB1, BOR1, ZWF1, KAR1, MLS1, GPH1, CLN3,
YBL081W, HMT1

Microarray analysis - wt vs TF mutant (indirect evidence; Mascarenhas 2008, PMID 18417611). Strain S288c. Condition: minimalSDmedia+0.5mM H2O2 for 15min. Genes positively regulated (18):
NRP1, GIC2, SNU13, GPG1, CGR1, BUB1, STE12, UTP9, FAA3, ALB1, RRN7, YJR096W, JJJ3, RRN11, BOR1, KAR1, VTS1, CLN3

RT-PCR - wt vs TF mutant (indirect evidence; Mascarenhas 2008, PMID 18417611). Strain S288c. Condition: minimal SDmedia. Genes negatively regulated (6):
YOR1, SDH1, FRE1, GCY1, COR1, ATP3

RT-PCR - wt vs TF mutant (indirect evidence; Mascarenhas 2008, PMID 18417611). Strain S288c. Condition: minimalSDmedia+0.5mM H2O2 for 15min. Genes negatively regulated (4):
YOR1, FRE1, COR1, ATP3

RT-PCR - wt vs TF mutant (indirect evidence; Mascarenhas 2008, PMID 18417611). Strain S288c. Condition: minimalSDmedia+0.5mM H2O2 for 15min. Genes positively regulated (2):
SDH1, GCY1

Northern blot - wt vs TF mutant (indirect evidence; Shirra 2008, PMID 18955495). Strain S288c. Condition: SC medium; mid-log phase. Genes positively regulated (1):
ARG1

lacZ - wt vs TF mutant (indirect evidence; Nishizawa 2008, PMID 19108609). Strain S288c. Condition: YNB medium without phosphate + 2mM (high Pi). Genes positively regulated (1):
ASN1

lacZ - wt vs TF mutant (indirect evidence; Tsoi 2009, PMID 19224916). Strain BY4743. Condition: SDC medium. Genes positively regulated (1):
GLY1

lacZ - wt vs TF mutant (indirect evidence; Tsoi 2009, PMID 19224916). Strain BY4743. Condition: SDC medium supplemented with L-serine. Genes positively regulated (1):
GLY1

Enzyme activity - wt vs TF mutant (indirect evidence; Mösch 1991, PMID 1939099). Strain S288c. Condition: YPD medium; mid-log phase. Genes positively regulated (1):
ADE4

Northern blot - wt vs TF mutant (indirect evidence; Joo 2009, PMID 19525417). Strain S288c. Condition: SC medium w/o histidine. Genes positively regulated (3):
HIS4, ADE3, TRP3

Microarray analysis - wt vs TF mutant (indirect evidence; Staschke 2010, PMID 20233714). Strain EG328-1A. Condition: RNA prepared from wt and DELTAgcn4 cells treated for 1 h with 200 nM Rapamycin. Genes negatively regulated (21):
YBR089W, CMR1, SBH1, YGL034C, INA1, YML083C, IMD4, RPS10B, YNL089C, YOL046C, CDC21, RPS7A, AMF1, FRE5, SET6, FLO1, BRN1, LSM2, YJL086C, SUF10, SUC4

Microarray analysis - wt vs TF mutant (indirect evidence; Staschke 2010, PMID 20233714). Strain EG328-1A. Condition: RNA prepared from wt and DELTAgcn4 cells treated for 1 h with 10 mM 3-AT. Genes positively regulated (23):
YCL001W-A, YDL242W, YDL221W, YEL010W, YER181C, YGL230C, MND1, YGR122C-A, SAE3, YJR157W, YKL225W, YKL097C, DRS1, CDA1, YNL089C, MEI5, YGL006W-A, HSX1, SUF10, LSR1, SNR64, SNR65, RDN18-1

lacZ - wt vs TF mutant (indirect evidence; Staschke 2010, PMID 20233714). Strain EG328-1A. Condition: PUGA3-lacZ reporter plasmid was introduced into wt cells or into cells deleted for GCN4 and GLN3. Cells were cultured in synthetic complete medium supplemented with all amino acids except histidine, treated with 3-AT or rapamycin(Rap) for 6h. Genes positively regulated (1):
UGA3

lacZ - wt vs TF mutant (indirect evidence; Staschke 2010, PMID 20233714). Strain EG328-1A. Condition: PUGA3-lacZ reporter plasmid was introduced into wt cells or into cells deleted for GCN4. Cells were cultured in synthetic complete medium supplemented with all amino acids except histidine, treated with 3-AT or rapamycin(Rap) for 6h. Genes positively regulated (1):
UGA3

lacZ - wt vs TF mutant (indirect evidence; Staschke 2010, PMID 20233714). Strain EG328-1A. Condition: yeast cells deleted for GCN4 and GLN3 were transformed with a plasmid encoding a lacZ reporter gene fused to the UGA1 promoter. Cells were cultured in synthetic medium containing ammonia as the nitrogen source and then switched to synthetic medium containing 10 mM GABA as the nitrogen source for 6 h. Genes negatively regulated (1):
UGA1

lacZ - wt vs TF mutant (indirect evidence; Staschke 2010, PMID 20233714). Strain EG328-1A. Condition: yeast cells deleted for GCN4 were transformed with a plasmid encoding a lacZ reporter gene fused to the UGA1 promoter. Cells were cultured in synthetic medium containing ammonia as the nitrogen source and then switched to synthetic medium containing 10 mM GABA as the nitrogen source for 6 h. Genes negatively regulated (1):
UGA1

RT-PCR - wt vs TF mutant (indirect evidence; Herbig 2010, PMID 20308326). Strain S288c. Condition: sulfometuron methyl. Genes positively regulated (3):
HIS4, STR3, ARG3

Microarray analysis - wt vs TF mutant (indirect evidence; Reimand 2010, PMID 20385592). Strain S288c. Condition: YPD medium; mid-log phase. Genes negatively regulated (1):
ABP140

lacZ - wt vs TF mutant (indirect evidence; Wawrzycka 2010, PMID 20846144). Strain S288c. Condition: SD medium +CdCl2. Genes negatively regulated (1):
VMR1

lacZ - wt vs TF mutant (indirect evidence; Herzog 2011, PMID 21111745). Strain S288c. Condition: 3-aminotriazole. Genes positively regulated (1):
FLO11

Proteomics - wt vs TF mutant (indirect evidence; Fendt 2010, PMID 21119627). Strain S288c. Condition: YPD medium; mid-log phase. Genes positively regulated (5):
PDB1, PDA1, ENO1, LAT1, ALD6

Proteomics - wt vs TF mutant (indirect evidence; Fendt 2010, PMID 21119627). Strain S288c. Condition: YPD medium; mid-log phase. Genes negatively regulated (2):
ACO1, CIT1

lacZ - wt vs TF mutant (indirect evidence; Teixeira 2011, PMID 21148207). Strain S288c. Condition: Entering stationary phase. Genes positively regulated (1):
QDR3

Northern blot - wt vs TF mutant (indirect evidence; Joo 2011, PMID 21183953). Strain S288c. Condition: 3-aminotriazole. Genes positively regulated (1):
TRP3

Western blot - wt vs TF mutant (indirect evidence; Joo 2011, PMID 21183953). Strain S288c. Condition: 3-aminotriazole. Genes negatively regulated (3):
IFH1, ESA1, FHL1

Western blot - wt vs TF mutant (indirect evidence; Joo 2011, PMID 21183953). Strain S288c. Condition: 3-aminotriazole. Genes positively regulated (1):
SFP1

Microarray analysis - wt vs TF mutant (indirect evidence; Uluisik 2011, PMID 22114689). Strain BY4741. Condition: 20 mM boric acid for 1h. Genes negatively regulated (5):
HSP30, MRX10, COM2, ABM1, ISF1

RT-PCR - wt vs TF mutant (indirect evidence; Uluisik 2011, PMID 22114689). Strain BY4741. Condition: 50 mM boric acid for 1h. Genes positively regulated (1):
ATR1

RT-PCR - wt vs TF mutant (indirect evidence; Brzovic 2011, PMID 22195967). Strain S288c. Condition: sulfometuron methyl. Genes positively regulated (2):
HIS4, ARG3

RT-PCR - wt vs TF mutant (indirect evidence; Herzog 2013, PMID 23794510). Strain S288c. Condition: ER stress (tunycamycin inhibition). Genes positively regulated (1):
HAC1

lacZ - wt vs TF mutant (indirect evidence; Herzog 2013, PMID 23794510). Strain S288c. Condition: aminoacid starvation (3-amino-1,2,4-triazole). Genes positively regulated (1):
FLO11

Northern blot - wt vs TF mutant (indirect evidence; Lee 2013, PMID 23837815). Strain S288c. Condition: Cells grown to mid-exponential phase in SD min; addition of 100 mM L-serine. Genes positively regulated (2):
HIS4, ARG4

 (Paravicini 1989, PMID 2564634). Strain S288c. Genes regulated, sign not stated (1):
ARO4

Northern blot - wt vs TF mutant (indirect evidence; Paravicini 1989, PMID 2564634). Strain S288c. Condition: Amino acid starvation. Genes positively regulated (1):
ARO3

GFP - wt vs TF mutant (indirect evidence; Gutin 2015, PMID 26446933). Strain S288c. Condition: diauxic shift. Genes positively regulated (1):
HSP12

RT-PCR - wt vs TF mutant (indirect evidence; Yao 2015, PMID 26565778). Strain S288c. Condition: Cells grown in (YPD) and starvation (SD-N) conditions. Genes positively regulated (1):
ATG41

RT-PCR - wt vs TF mutant (indirect evidence; Bernard 2015, PMID 26649943). Strain S288c. Condition: Nitrogen starvation. Genes positively regulated (1):
ATG1

lacZ - wt vs TF overexpression (indirect evidence; Kinney 1989, PMID 2689869). Strain W303. Condition: Minimal medium -arginine starvation. Genes positively regulated (4):
TRP5, CPA2, HIS3, CPA1

lacZ - wt vs TF overexpression (indirect evidence; Kinney 1989, PMID 2689869). Strain W303. Condition: Minimal medium -tryptophan starvation. Genes positively regulated (3):
TRP5, CPA2, CPA1

lacZ - wt vs TF overexpression (indirect evidence; Kinney 1989, PMID 2689869). Strain W303. Condition: Minimal medium -histidine starvation. Genes positively regulated (2):
CPA2, CPA1

RT-PCR - wt vs TF mutant (indirect evidence; Godinho 2017, PMID 28409382). Strain BY4741. Condition: Cells grown on MM4 medium at pH 4.0 supplemented with benzoic acid (0.9 mM). Genes positively regulated (1):
TPO1

Northern blot - wt vs TF mutant (indirect evidence; González 2017, PMID 28912343). Strain CLA11-700. Condition: MM medium with 2% glucose with glutamine (7 mM). Genes positively regulated (2):
HIS4, BAT1

Northern blot - wt vs TF mutant (indirect evidence; González 2017, PMID 28912343). Strain CLA11-700. Condition: Cells grown to OD600 0.5 on MM with 2% glucose with Glutamine (biosynthetic conditions). Genes positively regulated (1):
BAT1

RT-PCR - wt vs TF mutant (indirect evidence; Caballero-Molada 2018, PMID 29626156). Strain RS-86. Condition: Cells cultured to mid-exponential phase in SD medium. Genes positively regulated (1):
FTR1

RT-PCR - wt vs TF mutant (indirect evidence; Caballero-Molada 2018, PMID 29626156). Strain RS-86. Condition: Cells cultured to mid-exponential phase in SD medium. Genes negatively regulated (4):
ARN2, ARN1, FIT2, FIT3

RT-PCR - wt vs TF mutant (indirect evidence; Iacovella 2018, PMID 30011030). Strain W303-1A. Condition: Strains grown exponentially in complete synthetic medium and transferred for 1 h to 2% glucose medium lacking amino acids. Genes positively regulated (5):
ARG56, SER3, MET6, SUL2, SNZ1

RT-PCR - wt vs TF mutant (indirect evidence; Iacovella 2018, PMID 30011030). Strain W303-1A. Condition: Strains grown exponentially in complete synthetic medium and transferred for 1 h to 2% glucose medium lacking amino acids with 500 microM of auxin. Genes positively regulated (6):
ARG56, SER3, MET6, SUL2, SNZ1, ASN1

RT-PCR - wt vs TF mutant (indirect evidence; Iacovella 2018, PMID 30011030). Strain W303-1A. Condition: Strains grown exponentially in complete synthetic medium and transferred for 1 h to 2% glucose medium containing amino acids with 500 microM of auxin. Genes negatively regulated (2):
ILV5, RPL7B

RT-PCR - wt vs TF mutant (indirect evidence; Iacovella 2018, PMID 30011030). Strain W303-1A. Condition: Strains grown exponentially in complete synthetic medium and transferred for 1 h to 2% glucose medium lacking amino acids with 500 microM of auxin. Genes negatively regulated (3):
ILV5, RPL7B, GLN1

RT-PCR - wt vs TF mutant (indirect evidence; Iacovella 2018, PMID 30011030). Strain W303-1A. Condition: Strains grown exponentially in complete synthetic medium and transferred for 1 h to 2% glucose medium containing amino acids. Genes positively regulated (2):
RIO1, GLN1

RT-PCR - wt vs TF mutant (indirect evidence; Iacovella 2018, PMID 30011030). Strain W303-1A. Condition: Strains grown exponentially in complete synthetic medium and transferred for 1 h to 2% glucose medium lacking amino acids. Genes negatively regulated (2):
RIO1, GLN1

RNA-seq analysis - WT vs TF Deletion (indirect evidence; Walvekar 2018, PMID 30354837). Strain CEN.PK. Condition: Cells were grown in YPD medium at 28 °C to an optical density of 1.0 at 600 nm, and then the temperature was shifted to 39 °C. Genes negatively regulated (7):
FES1, SWI5, BTN2, ATG39, PMS1, CUR1, HSP26

RNA-seq analysis - WT vs TF Deletion (indirect evidence; Walvekar 2018, PMID 30354837). Strain CEN.PK. Condition: Cells were grown in RM (1% yeast extract, 2% peptone, and 2% lactate) with repeated dilutions (∼36 h). Transcription factor gene deletion. Genes negatively regulated (7):
FES1, SWI5, BTN2, ATG39, PMS1, CUR1, HSP26

Northern blot - wt vs TF mutant (indirect evidence; Xiao 1988, PMID 3069583). Strain Unaccessible. Condition: sulfometuron methyl. Genes positively regulated (1):
ILV2

lacZ - wt vs TF mutant (indirect evidence; Muñoz 2020, PMID 31625834). Strain SBCY03. Condition: minimal medium containing 0.17% Difco yeast nitrogen base (yeast nitrogen base without amino acids and ammonium sulfate) with 2% glucose as a carbon source and 10mM ammonium sulfate as a nitrogen source. Genes positively regulated (1):
BAP2

lacZ - wt vs TF mutant (indirect evidence; Muñoz 2020, PMID 31625834). Strain SBCY03. Condition: minimal medium containing 0.17% Difco yeast nitrogen base (yeast nitrogen base without amino acids and ammonium sulfate) with 2% glucose as a carbon source and 10mM ammonium sulfate as a nitrogen source + 1.3mM leucine for 1h. Genes positively regulated (1):
BAP2

lacZ - wt vs TF mutant (indirect evidence; Muñoz 2020, PMID 31625834). Strain SBCY03. Condition: minimal medium containing 0.17% Difco yeast nitrogen base (yeast nitrogen base without amino acids and ammonium sulfate) with 2% glucose as a carbon source and 10mM proline as a nitrogen source. Genes positively regulated (1):
BAP2

lacZ - wt vs TF mutant (indirect evidence; Muñoz 2020, PMID 31625834). Strain SBCY03. Condition: minimal medium containing 0.17% Difco yeast nitrogen base (yeast nitrogen base without amino acids and ammonium sulfate) with 2% glucose as a carbon source and 10mM proline as a nitrogen source + 1.3mM leucine for 1h. Genes positively regulated (1):
BAP2

lacZ - wt vs TF mutant (indirect evidence; Muñoz 2020, PMID 31625834). Strain SBCY03. Condition: Cells grown on minimal medium with 2% glucose and 10mM ammonium sulfate up to an OD600nm of 0.5-0.9 were harvested and transferred to fresh medium with 1.3 mM leucine for 1 hour. Genes positively regulated (1):
BAP2

lacZ - wt vs TF mutant (indirect evidence; Muñoz 2020, PMID 31625834). Strain SBCY03. Condition: Cells grown on minimal medium with 2% glucose and 10mM ammonium sulfate up to an OD600nm of 0.5-0.9 were harvested and transferred to fresh medium with the same composition for 1 hour. Genes positively regulated (1):
BAP2

lacZ - wt vs TF mutant (indirect evidence; Muñoz 2020, PMID 31625834). Strain SBCY03. Condition: Cells grown on minimal medium with 2% glucose and 10mM proline up to an OD600nm of 0.5-0.9 were harvested and transferred to fresh medium with 1.3 mM leucine for 1 hour. Genes positively regulated (1):
BAP2

RT-PCR - wt vs TF mutant (indirect evidence; PMID 36102592). Strain BY4741 . Condition: YPD medium followed by nitrogen starvation. Genes positively regulated (1):
ATG1

RT-PCR - wt vs TF mutant (indirect evidence; PMID 38848691). Strain BY4742. Condition: YPD medium + IAA (to induce eIF4E degradation). Genes positively regulated (1):
PCL5

RT-PCR - wt vs TF mutant (indirect evidence; PMID 39138175). Strain BY4742. Condition: SF medium (sulfur starvation). Genes positively regulated (4):
ATG9, ATG1, ATG41, ATG8

GFP - wt vs TF mutant (indirect evidence; PMID 39138175). Strain BY4742. Condition: SF medium (sulfur starvation). Genes positively regulated (1):
ATG8

Western blot - wt vs TF "GOF" mutant (indirect evidence; PMID 39566505). Strain BY4741 . Condition: SC medium. Genes positively regulated (1):
ARG4

Western blot - wt vs TF "GOF" mutant (indirect evidence; PMID 39566505). Strain BY4741 . Condition: SC medium + MMS to induce amino acid starvation. Genes positively regulated (1):
ARG4

Western blot - wt vs TF "LOF" mutant (indirect evidence; PMID 39566505). Strain BY4741 . Condition: SC medium + MMS to induce amino acid starvation. Genes positively regulated (1):
ARG4

RT-PCR - wt vs TF mutant (indirect evidence; PMID 39566505). Strain BY4741 . Condition: SC medium + MMS to induce amino acid starvation. Genes positively regulated (1):
ARG1

RT-PCR - wt vs TF "GOF" mutant (indirect evidence; PMID 39566505). Strain BY4741 . Condition: SC medium. Genes positively regulated (1):
ARG1

RT-PCR - wt vs TF "GOF" mutant (indirect evidence; PMID 39566505). Strain BY4741 . Condition: SC medium + MMS to induce amino acid starvation. Genes positively regulated (1):
ARG1

RT-PCR - wt vs TF "LOF" mutant (indirect evidence; PMID 39566505). Strain BY4741 . Condition: SC medium + MMS to induce amino acid starvation. Genes positively regulated (1):
ARG1

lacZ - wt vs TF mutant (indirect evidence; Lucchini 1984, PMID 6095062). Strain S288c. Condition: log phase cells grown in SD medium supplemented with 10 mM 3-aminotriazole. Genes positively regulated (1):
HIS4

 (Hinnebusch 1983, PMID 6351059). Strain S288c. Genes regulated, sign not stated (2):
HIS4, HIS3

Northern blot - wt vs TF mutant (indirect evidence; Künzler 1995, PMID 7752892). Strain S288c. Condition: YPD medium; mid-log phase. Genes positively regulated (1):
ARO3

Northern blot - wt vs TF mutant (indirect evidence; O'Connell 1995, PMID 7891681). Strain S288c. Condition: Yeast cells were grown in SCM lacking aromatic amino acids. From each culture, an initial sample was removed and the remaining portion was adjusted to 1 mM 5-MT, after which additional samples were removed at the times indicated (0, 1h, 2h and 4h). Genes positively regulated (2):
HIS4, MET16

Primer extension - wt vs mutant promoter sequence (indirect evidence; Martens 1994, PMID 8195216). Strain S288c. Condition: growth in minimal medium containing 3-amino-1,2,4-triazole (AT) to induce GCN4 expression. Genes positively regulated (1):
TRP3

lacZ - wt vs TF mutant (indirect evidence; Stotz 1993, PMID 8299166). Strain S288c. Condition: histidine starvation. Genes positively regulated (1):
ADE2

Northern blot - wt vs TF overexpression (indirect evidence; Rolfes 1993, PMID 8336737). Strain S288c. Condition: 50ug/ml 8-azaadenine (purine starvation). Genes negatively regulated (1):
ADE8

Northern blot - wt vs TF mutant (indirect evidence; Rolfes 1993, PMID 8336737). Strain S288c. Condition: 3-aminotriazole. Genes positively regulated (3):
ADE57, ADE4, ADE1

Northern blot - wt vs TF overexpression (indirect evidence; Rolfes 1993, PMID 8336737). Strain S288c. Condition: 50ug/ml 8-azaadenine (purine starvation). Genes positively regulated (1):
HIS3

lacZ - wt vs TF mutant (indirect evidence; Kuenzler 1993, PMID 8366040). Strain S288c. Condition: Minimal medium; mid-log phase. Genes positively regulated (1):
HIS7

Northern blot - wt vs TF mutant (indirect evidence; Mountain 1993, PMID 8446029). Strain F384. Condition: SC medium + aminotriazole. Genes positively regulated (1):
HIS4

Enzyme activity - wt vs TF mutant (indirect evidence; Messenguy 1993, PMID 8455631). Strain 8534-8c. Condition: Minimal medium. Genes positively regulated (2):
ARG81, CAR1

lacZ - wt vs TF mutant (indirect evidence; Dang 1996, PMID 8951815). Strain S288c. Condition: Minimal medium; mid-log phase. Genes positively regulated (2):
ASN2, ASN1

lacZ - wt vs TF mutant (indirect evidence; Coleman 1997, PMID 9287330). Strain S288c. Condition: YPD medium; mid-log phase. Genes positively regulated (1):
ATR1

lacZ - wt vs TF mutant (indirect evidence; Valenzuela 1998, PMID 9657994). Strain S288c. Condition: ammonium sulfate as N source. Genes positively regulated (1):
GLT1

Microarray analysis - wt vs TF mutant (indirect evidence; Natarajan 2001, PMID 11390663). Strain S288c. Condition: SC medium + 100mM 3-aminotriazole. Genes positively regulated (122):
YMC2, LYS2, ATG14, HIS7, ARO4, RIB5, HIS4, AGP1, ILV6, CIT2, THR4, GGC1, GLT1, IDP1, LYS14, ARO3, ARO1, HOM2, LYS4, PEX5, TRP4, RIB3, CAB1, CAN1, GLY1,
BUD16, GLN3, HOM3, PIC2, HIS1, ICL1, ARG56, SER3, ILV1, TRP2, AGX1, LPD1, HIS2, MET10, BNA6, ARO8, ATG1, LYS5, PEX14, ARO2, MET13, TRP5, LEU1, VHT1, ASN2,
ADE3, PEX21, FOL2, MUP3, ARG4, THR1, ARO9, BAT1, HIS5, LYS12, SER33, MET28, LYS1, ACO2, MET3, ILV3, BNA1, CPA2, BAT2, JEN1, TRP3, APE1, MET14, GAP1, GLG1,
MET1, YCT1, AAT2, ALT1, SUL2, LEU3, ARG80, ARG7, SNO1, SNZ1, ILV2, MET2, URE2, ESBP6, LEU4, LYS9, BIO5, BIO4, BIO3, ARG8, MCH4, MET22, ARG1, CRC1, ORT1,
SER1, HIS3, ODC2, CPA1, PRO2, PIP2, CIT3, AGC1, YMC1, ANT1, ASN1, MET16, ATG13, ATP8, BNA4, RIB1, PDX3, BAP2, ARG3, ARG2, LYS20, LYS21

Microarray analysis - wt vs TF mutant (indirect evidence; Natarajan 2001, PMID 11390663). Strain S288c. Genes regulated, sign not stated (32):
PTP1, RAD55, ARO10, ADE8, GLC3, ECM32, SNZ3, GSY1, SAP4, TPK1, RAD26, APN1, RAD5, GSY2, MET17, STE11, ADE17, RAD14, URA10, SNZ2, LYP1, ADE12, NPR1, BSC5, HSP33,
TPK2, DBF20, GPH1, GDB1, NTG1, ADE1, GIP1

Proteomics - wt vs TF mutant (indirect evidence; Yin 2004, PMID 15274137). Strain S288c. Condition: SC-HIS medium + 3-aminotriazole. Genes positively regulated (52):
ADH5, HIS7, ARO4, HIS4, ILV6, THR4, ARP2, PAA1, UBC13, HOM2, CCT6, HSP78, YDR341C, GLY1, HYP2, ARG56, GCN20, HXK2, ADE57, ARO8, TRP5, LEU1, ADE6, ASN2, CYS4,
ADE3, YHB1, ACO2, CCT8, BNA1, CCT5, CPA2, SDS22, MAE1, MET17, AFG2, CRN1, ERG13, COQ5, SNZ1, PFK2, LYS9, MET22, ARG1, SER1, HIS3, WTM1, SAM4, GLN1, CYS3,
ADE1, LYS21

Microarray analysis - WT vs TF Deletion (indirect evidence; Kleinschmidt 2005, PMID 15843968). Strain RH2656. Condition: Grown in liquid synthetic minimal medium (YNB) with arginine at 30°C overnight, diluted and cultivated to mid-log phase before isolation of total RNA. 10 mM 3-amino-triazole (3AT) was added to cultures grown to mid-log phase for further 8 h. Transcription factor gene deletion. Genes negatively regulated (879):
RXT2, YBR096W, VPS15, FES1, CMD1, TFC1, OPY1, SHE3, BMT2, MAK5, SUP45, RIB7, CNS1, IFA38, EXO5, ARL1, NPL4, SEC66, SMY2, YBR174C, RPS6B, SMP1, PCH2, GDT1, RPL21A,
MSI1, TAF5, SLX1, PBP2, ABD1, PRP5, YBR242W, RRT2, RGD1, CHK1, PAF1, VBA2, YCL065W, KRR1, KAR4, YCL041C, SRO9, RRP7, GBP2, RVS161, ADP1, RBP95, SRD1, RPS14A, BUD5,
YCR041W, CTR86, RSA4, SSK22, PTC6, CDC50, COS7, PHO13, BRE4, GCS1, GDH2, ACK1, PPH22, DLD2, GID12, AIR2, GLT1, UGA3, SFA1, RPC53, NOP14, CRD1, SRF1, CDC53, NUP84,
ATG20, RRP42, KIN28, NSE4, QRI1, RAM1, YDL086W, SUB2, RPS16B, RPL13A, RPP1A, MDH3, VAM6, RPL31A, BRE1, AHK1, CBS1, SYO1, RPS29B, RAD59, FAD1, BSC1, RPN4, CDC7, NOP1,

Systematic name: YEL009C
Product: amino acid starvation-responsive transcription factor GCN4
